Reaction: Acceptor + 5beta-Androstane-3,17-dione <-> Reduced acceptor + Androst-4-ene-3,17-dione (SABIO-RK)